tRNA-uridine 2-sulfurtransferase
KEGG ortholog K00566
Symbol: mnmA, trmU
EC: 2.8.1.13

[Reactions catalysed]
* tRNA uridine + [Enzyme]-S-sulfanylcysteine + ATP <=> tRNA containing 2-thiouridine + [Enzyme]-cysteine + AMP + Diphosphate (R08700)

[Pathways]
* Sulfur relay system (map04122)

[Functional classification]
* KEGG Orthology (KO) > Brite Hierarchies > Protein families: genetic information processing > Transfer RNA biogenesis
* Enzymes > 2. Transferases > 2.8  Transferring sulfur-containing groups > 2.8.1  Sulfurtransferases > 2.8.1.13  tRNA-uridine 2-sulfurtransferase
* Transfer RNA biogenesis > Prokaryotic type > tRNA modification factors > Thiolation factors

[Genes in model organisms]
* Homo sapiens (human): TRMU
* Escherichia coli K-12 MG1655: mnmA
* Bacillus subtilis subsp. subtilis 168: mnmA
* Mycobacterium tuberculosis H37Rv: trmU
* Pseudomonas aeruginosa PAO1: trmU
* Synechocystis sp. PCC 6803: sll0844

[Cross-references]
* COG: COG0482

[References]
* Numata T et al. Crystallization and preliminary X-ray analysis of the tRNA thiolation enzyme MnmA from Escherichia coli complexed with tRNA(Glu). Acta Crystallogr Sect F Struct Biol Cryst Commun 62:368-71 (2006) doi:10.1107/S174430910600738X
